RHEA:19805: purine-nucleoside phosphorylase (part 1 of 2)

Enzyme classification: EC 2.4.2.1, purine-nucleoside phosphorylase
Equation: a purine D-ribonucleoside + phosphate = a purine nucleobase + alpha-D-ribose 1-phosphate
Left side:
- a purine D-ribonucleoside [purines D-ribonucleoside]: CHEBI:142355; formula C10H11N4O4R2, charge 0; SMILES *C1=Nc2c(ncn2[C@@H]2O[C@H](CO)[C@@H](O)[C@H]2O)C(=*)N1
- phosphate [hydrogenphosphate]: CHEBI:43474; formula HO4P, charge -2; SMILES O=P([O-])([O-])O
Right side:
- a purine nucleobase [purine nucleobase]: CHEBI:26386; formula C5H3N4R2, charge 0; SMILES *C1=Nc2[nH]cnc2C(=*)N1
- alpha-D-ribose 1-phosphate [α-D-ribose 1-phosphate(2−)]: CHEBI:57720; formula C5H9O8P, charge -2; SMILES O=P([O-])([O-])O[C@H]1O[C@H](CO)[C@@H](O)[C@H]1O
Reaction SMILES (left to right): *C1=NC2=C(N=CN2[C@@H]2O[C@H](CO)[C@@H](O)[C@H]2O)C(=*)N1.O=P([O-])([O-])O>>*/C1=N/C2=C(N=CN2)C(=*)N1.O=P([O-])([O-])O[C@H]1O[C@H](CO)[C@@H](O)[C@H]1O
Status: approved, chemically balanced.
Gene Ontology function: GO:0004731 purine-nucleoside phosphorylase activity
Cross-references: EcoCyc PNP-RXN; MetaCyc PNP-RXN; KEGG R08368
General form of 4 reaction(s):
- guanosine + phosphate = alpha-D-ribose 1-phosphate + guanine (RHEA:13233)
- xanthosine + phosphate = alpha-D-ribose 1-phosphate + xanthine (RHEA:27638)
- adenosine + phosphate = alpha-D-ribose 1-phosphate + adenine (RHEA:27642)
- inosine + phosphate = alpha-D-ribose 1-phosphate + hypoxanthine (RHEA:27646)

Enzymes curated in Swiss-Prot (404 proteins, 312 organisms):
- Escherichia coli (strain K12): deoD, Purine nucleoside phosphorylase DeoD-type (P0ABP8; by sequence model); ppnP, Pyrimidine/purine nucleoside phosphorylase (P0C037; experimental; PMID:27941785); xapA, Purine nucleoside phosphorylase 2 (P45563; experimental; PMID:10400599, PMID:15808857, PMID:17151449, PMID:3042752, PMID:7007809, PMID:7559336)
- Geobacillus stearothermophilus (Bacillus stearothermophilus): punA, Purine nucleoside phosphorylase 1 (P77834; experimental; PMID:8782414); deoD, Purine nucleoside phosphorylase DeoD-type (P77835; by sequence model)
- Halorubrum lacusprofundi (strain ATCC 49239 / DSM 5036 / JCM 8891 / ACAM 34): Hlac_2318, Guanosine phosphorylase (B9LS20; experimental; PMID:36434094)
- Pyrococcus furiosus (strain ATCC 43587 / DSM 3638 / JCM 8422 / Vc1): PF0853, 6-oxopurine nucleoside phosphorylase (Q8U2I1; experimental; PMID:17419725, PMID:21683167)
- Saccharolobus solfataricus (strain ATCC 35092 / DSM 1617 / JCM 11322 / P2) (Sulfolobus solfataricus): SSO2706, Purine nucleoside phosphorylase (P50389; experimental; PMID:15819883, PMID:7929153)
- Acidovorax ebreus (strain TPSY) (Diaphorobacter sp. (strain TPSY)): ppnP, Pyrimidine/purine nucleoside phosphorylase (B9MBJ1; by sequence model)
- Acidovorax sp. (strain JS42): ppnP, Pyrimidine/purine nucleoside phosphorylase (A1W9F8; by sequence model)
- Acinetobacter baumannii (strain AB307-0294): ppnP, Pyrimidine/purine nucleoside phosphorylase (B7H1G4; by sequence model)
- Acinetobacter baumannii (strain ACICU): ppnP, Pyrimidine/purine nucleoside phosphorylase (B2I2L6; by sequence model)
- Acinetobacter baumannii (strain ATCC 17978 / DSM 105126 / CIP 53.77 / LMG 1025 / NCDC KC755 / 5377): ppnP, Pyrimidine/purine nucleoside phosphorylase (A3M1J3; by sequence model)
- Acinetobacter baumannii (strain AYE): ppnP, Pyrimidine/purine nucleoside phosphorylase (B0VE72; by sequence model)
- Acinetobacter baumannii (strain SDF): ppnP, Pyrimidine/purine nucleoside phosphorylase (B0VLV6; by sequence model)
- Acinetobacter baylyi (strain ATCC 33305 / BD413 / ADP1): ppnP, Pyrimidine/purine nucleoside phosphorylase (Q6FF51; by sequence model)
- Actinobacillus pleuropneumoniae (Haemophilus pleuropneumoniae): deoD, Purine nucleoside phosphorylase DeoD-type (P94164; by sequence model)
- Actinobacillus pleuropneumoniae serotype 3 (strain JL03): deoD, Purine nucleoside phosphorylase DeoD-type (B0BPV3; by sequence model)
- Actinobacillus pleuropneumoniae serotype 5b (strain L20): deoD, Purine nucleoside phosphorylase DeoD-type (A3N122; by sequence model)
- Actinobacillus pleuropneumoniae serotype 7 (strain AP76): deoD, Purine nucleoside phosphorylase DeoD-type (B3H1P6; by sequence model)
- Actinobacillus succinogenes (strain ATCC 55618 / DSM 22257 / CCUG 43843 / 130Z): deoD, Purine nucleoside phosphorylase DeoD-type (A6VM01; by sequence model)
- Aeromonas hydrophila subsp. hydrophila (strain ATCC 7966 / DSM 30187 / BCRC 13018 / CCUG 14551 / JCM 1027 / KCTC 2358 / NCIMB 9240 / NCTC 8049): ppnP, Pyrimidine/purine nucleoside phosphorylase (A0KK62; by sequence model)
- Aeromonas salmonicida (strain A449): ppnP, Pyrimidine/purine nucleoside phosphorylase (A4SMV5; by sequence model)
- Albidiferax ferrireducens (strain ATCC BAA-621 / DSM 15236 / T118) (Rhodoferax ferrireducens): ppnP, Pyrimidine/purine nucleoside phosphorylase (Q21UZ9; by sequence model)
- Alcanivorax borkumensis (strain ATCC 700651 / DSM 11573 / NCIMB 13689 / SK2): ppnP, Pyrimidine/purine nucleoside phosphorylase (Q0VL74; by sequence model)
- Aliivibrio fischeri (strain ATCC 700601 / ES114) (Vibrio fischeri): deoD3, Purine nucleoside phosphorylase DeoD-type (Q5DYV8; by sequence model); ppnP, Pyrimidine/purine nucleoside phosphorylase (Q5E022; by sequence model); deoD2, Purine nucleoside phosphorylase DeoD-type 2 (Q5E0H4; by sequence model); deoD1, Purine nucleoside phosphorylase DeoD-type 1 (Q5E7J4; by sequence model)
- Aliivibrio fischeri (strain MJ11) (Vibrio fischeri): ppnP, Pyrimidine/purine nucleoside phosphorylase (B5ETU8; by sequence model)
- Aliivibrio salmonicida (strain LFI1238) (Vibrio salmonicida (strain LFI1238)): deoD, Purine nucleoside phosphorylase DeoD-type (B6ER81; by sequence model); ppnP, Pyrimidine/purine nucleoside phosphorylase (B6ERS6; by sequence model)
- Alkaliphilus metalliredigens (strain QYMF): deoD, Purine nucleoside phosphorylase DeoD-type (A6TVU0; by sequence model)
- Anaeromyxobacter sp. (strain Fw109-5): ppnP, Pyrimidine/purine nucleoside phosphorylase (A7HG34; by sequence model)
- Anoxybacillus flavithermus (strain DSM 21510 / WK1): deoD, Purine nucleoside phosphorylase DeoD-type (B7GKU4; by sequence model)
- Aquifex aeolicus (strain VF5): aq_568, Probable 6-oxopurine nucleoside phosphorylase (O66839; by sequence model)
- Archaeoglobus fulgidus (strain ATCC 49558 / DSM 4304 / JCM 9628 / NBRC 100126 / VC-16): AF_1788, Probable 6-oxopurine nucleoside phosphorylase (O28486; by sequence model)
- Aromatoleum aromaticum (strain DSM 19018 / LMG 30748 / EbN1) (Azoarcus sp. (strain EbN1)): ppnP, Pyrimidine/purine nucleoside phosphorylase (Q5P0Z5; by sequence model)
- Azoarcus olearius: ppnP, Pyrimidine/purine nucleoside phosphorylase (A1K7J6; by sequence model)
- Azotobacter vinelandii (strain DJ / ATCC BAA-1303): ppnP, Pyrimidine/purine nucleoside phosphorylase (C1DM65; by sequence model)
- Bacillus anthracis: deoD, Purine nucleoside phosphorylase DeoD-type (Q81T09; by sequence model)
- Bacillus anthracis (strain A0248): deoD, Purine nucleoside phosphorylase DeoD-type (C3P552; by sequence model)
- Bacillus anthracis (strain CDC 684 / NRRL 3495): deoD, Purine nucleoside phosphorylase DeoD-type (C3L9J6; by sequence model)
- Bacillus cereus: deoD, Purine nucleoside phosphorylase DeoD-type (Q5EEL8; by sequence model)
- Bacillus cereus (strain 03BB102): deoD, Purine nucleoside phosphorylase DeoD-type (C1EMV9; by sequence model)
- Bacillus cereus (strain AH187): deoD, Purine nucleoside phosphorylase DeoD-type (B7HKX2; by sequence model)
- Bacillus cereus (strain AH820): deoD, Purine nucleoside phosphorylase DeoD-type (B7JGU6; by sequence model)
- Bacillus cereus (strain ATCC 10987 / NRS 248): deoD, Purine nucleoside phosphorylase DeoD-type (Q73B32; by sequence model)
- Bacillus cereus (strain ATCC 14579 / DSM 31 / CCUG 7414 / JCM 2152 / NBRC 15305 / NCIMB 9373 / NCTC 2599 / NRRL B-3711): deoD, Purine nucleoside phosphorylase DeoD-type (Q81FV5; by sequence model)
- Bacillus cereus (strain B4264): deoD, Purine nucleoside phosphorylase DeoD-type (B7HHL7; by sequence model)
- Bacillus cereus (strain G9842): deoD, Purine nucleoside phosphorylase DeoD-type (B7IP41; by sequence model)
- Bacillus cereus (strain Q1): deoD, Purine nucleoside phosphorylase DeoD-type (B9IVI6; by sequence model)
- Bacillus cereus (strain ZK / E33L): deoD, Purine nucleoside phosphorylase DeoD-type (Q63DR9; by sequence model)
- Bacillus cytotoxicus (strain DSM 22905 / CIP 110041 / 391-98 / NVH 391-98): deoD, Purine nucleoside phosphorylase DeoD-type (A7GN01; by sequence model)
- Bacillus licheniformis (strain ATCC 14580 / DSM 13 / JCM 2505 / CCUG 7422 / NBRC 12200 / NCIMB 9375 / NCTC 10341 / NRRL NRS-1264 / Gibson 46): deoD, Purine nucleoside phosphorylase DeoD-type (Q65IE9; by sequence model)
- Bacillus mycoides (strain KBAB4) (Bacillus weihenstephanensis): deoD, Purine nucleoside phosphorylase DeoD-type (A9VLN1; by sequence model)
- Bacillus subtilis (strain 168): deoD, Purine nucleoside phosphorylase DeoD-type (O34925; by sequence model)
- Bacillus thuringiensis (strain Al Hakam): deoD, Purine nucleoside phosphorylase DeoD-type (A0RBS0; by sequence model)
- Bacillus thuringiensis subsp. konkukian (strain 97-27): deoD, Purine nucleoside phosphorylase DeoD-type (Q6HL92; by sequence model)
- Bacillus velezensis (strain DSM 23117 / BGSC 10A6 / LMG 26770 / FZB42) (Bacillus amyloliquefaciens subsp. plantarum): deoD, Purine nucleoside phosphorylase DeoD-type (A7Z5M8; by sequence model)
- Brevibacillus brevis (strain 47 / JCM 6285 / NBRC 100599): deoD, Purine nucleoside phosphorylase DeoD-type (C0ZDZ3; by sequence model)
- Buchnera aphidicola subsp. Acyrthosiphon pisum (strain 5A): deoD, Purine nucleoside phosphorylase DeoD-type (B8D9W3; by sequence model)
- Buchnera aphidicola subsp. Acyrthosiphon pisum (strain APS) (Acyrthosiphon pisum symbiotic bacterium): deoD, Purine nucleoside phosphorylase DeoD-type (P57606; by sequence model)
- Buchnera aphidicola subsp. Acyrthosiphon pisum (strain Tuc7): deoD, Purine nucleoside phosphorylase DeoD-type (B8D865; by sequence model)
- Buchnera aphidicola subsp. Baizongia pistaciae (strain Bp): deoD, Purine nucleoside phosphorylase DeoD-type (Q89A58; by sequence model)
- Buchnera aphidicola subsp. Schizaphis graminum (strain Sg): deoD, Purine nucleoside phosphorylase DeoD-type (Q8K937; by sequence model)
- Burkholderia ambifaria (strain ATCC BAA-244 / DSM 16087 / CCUG 44356 / LMG 19182 / AMMD) (Burkholderia cepacia (strain AMMD)): ppnP, Pyrimidine/purine nucleoside phosphorylase (Q0B8K0; by sequence model)
- Burkholderia ambifaria (strain MC40-6): ppnP, Pyrimidine/purine nucleoside phosphorylase (B1YX25; by sequence model)
- Burkholderia cenocepacia (strain ATCC BAA-245 / DSM 16553 / LMG 16656 / NCTC 13227 / J2315 / CF5610) (Burkholderia cepacia (strain J2315)): ppnP, Pyrimidine/purine nucleoside phosphorylase (B4ELA5; by sequence model)
- Burkholderia cenocepacia (strain HI2424): ppnP, Pyrimidine/purine nucleoside phosphorylase (A0B0V3; by sequence model)
- Burkholderia lata (strain ATCC 17760 / DSM 23089 / LMG 22485 / NCIMB 9086 / R18194 / 383): ppnP, Pyrimidine/purine nucleoside phosphorylase (Q397E7; by sequence model)
- Burkholderia multivorans (strain ATCC 17616 / 249): ppnP, Pyrimidine/purine nucleoside phosphorylase (A9AR64; by sequence model)
- Burkholderia orbicola (strain AU 1054): ppnP, Pyrimidine/purine nucleoside phosphorylase (Q1BNU0; by sequence model)
- Burkholderia orbicola (strain MC0-3): ppnP, Pyrimidine/purine nucleoside phosphorylase (B1K3J6; by sequence model)
- Burkholderia vietnamiensis (strain G4 / LMG 22486) (Burkholderia cepacia (strain R1808)): ppnP, Pyrimidine/purine nucleoside phosphorylase (A4JP25; by sequence model)
- Caldanaerobacter subterraneus subsp. tengcongensis (strain DSM 15242 / JCM 11007 / NBRC 100824 / MB4) (Thermoanaerobacter tengcongensis): deoD, Purine nucleoside phosphorylase DeoD-type (Q8R973; by sequence model)
- Cellvibrio japonicus (strain Ueda107) (Pseudomonas fluorescens subsp. cellulosa): ppnP, Pyrimidine/purine nucleoside phosphorylase (B3PHG9; by sequence model)
- Chlorobium chlorochromatii (strain CaD3): ppnP, Pyrimidine/purine nucleoside phosphorylase (Q3ATW8; by sequence model)
- Chromobacterium violaceum (strain ATCC 12472 / DSM 30191 / JCM 1249 / CCUG 213 / NBRC 12614 / NCIMB 9131 / NCTC 9757 / MK): deoD, Purine nucleoside phosphorylase DeoD-type (Q7NRT2; by sequence model)
- Citrifermentans bemidjiense (strain ATCC BAA-1014 / DSM 16622 / JCM 12645 / Bem) (Geobacter bemidjiensis): ppnP, Pyrimidine/purine nucleoside phosphorylase (B5E8R2; by sequence model)
- Citrobacter koseri (strain ATCC BAA-895 / CDC 4225-83 / SGSC4696): ppnP, Pyrimidine/purine nucleoside phosphorylase (A8AK73; by sequence model); deoD, Purine nucleoside phosphorylase DeoD-type (A8ALX7; by sequence model)
- Clostridioides difficile (strain 630) (Peptoclostridium difficile): ppnP, Pyrimidine/purine nucleoside phosphorylase (Q186L5; by sequence model)
- Clostridium beijerinckii (strain ATCC 51743 / NCIMB 8052) (Clostridium acetobutylicum): ppnP, Pyrimidine/purine nucleoside phosphorylase (A6LUD4; by sequence model); deoD, Purine nucleoside phosphorylase DeoD-type (A6M0X2; by sequence model)
- Clostridium novyi (strain NT): deoD, Purine nucleoside phosphorylase DeoD-type (A0Q1A0; by sequence model)
- Clostridium perfringens (strain ATCC 13124 / DSM 756 / JCM 1290 / NCIMB 6125 / NCTC 8237 / Type A): deoD, Purine nucleoside phosphorylase DeoD-type (Q0TQJ7; by sequence model)
- Clostridium perfringens (strain SM101 / Type A): deoD, Purine nucleoside phosphorylase DeoD-type (Q0ST47; by sequence model)
- Clostridium tetani (strain Massachusetts / E88): deoD, Purine nucleoside phosphorylase DeoD-type (Q894Z3; by sequence model)
- Colwellia psychrerythraea (strain 34H / ATCC BAA-681) (Vibrio psychroerythus): ppnP, Pyrimidine/purine nucleoside phosphorylase (Q47UP5; by sequence model); deoD, Purine nucleoside phosphorylase DeoD-type (Q483Q8; by sequence model)
- Cronobacter sakazakii (strain ATCC BAA-894) (Enterobacter sakazakii): deoD, Purine nucleoside phosphorylase DeoD-type (A7MIG7; by sequence model); ppnP, Pyrimidine/purine nucleoside phosphorylase (A7MLW9; by sequence model)
- Cupriavidus metallidurans (strain ATCC 43123 / DSM 2839 / NBRC 102507 / CH34) (Ralstonia metallidurans): ppnP, Pyrimidine/purine nucleoside phosphorylase (Q1LJA2; by sequence model)
- Cupriavidus necator (strain ATCC 17699 / DSM 428 / KCTC 22496 / NCIMB 10442 / H16 / Stanier 337) (Ralstonia eutropha): ppnP, Pyrimidine/purine nucleoside phosphorylase (Q0K784; by sequence model)
- Cupriavidus pinatubonensis (strain JMP 134 / LMG 1197) (Cupriavidus necator (strain JMP 134)): ppnP, Pyrimidine/purine nucleoside phosphorylase (Q46XL0; by sequence model)
- Cupriavidus taiwanensis (strain DSM 17343 / BCRC 17206 / CCUG 44338 / CIP 107171 / LMG 19424 / R1) (Ralstonia taiwanensis (strain LMG 19424)): ppnP, Pyrimidine/purine nucleoside phosphorylase (B3R6D5; by sequence model)
- Dechloromonas aromatica (strain RCB): ppnP, Pyrimidine/purine nucleoside phosphorylase (Q47BM2; by sequence model)
- Delftia acidovorans (strain DSM 14801 / SPH-1): ppnP, Pyrimidine/purine nucleoside phosphorylase (A9BM59; by sequence model)
- Dichelobacter nodosus (strain VCS1703A): deoD, Purine nucleoside phosphorylase DeoD-type (A5EV41; by sequence model)
- Dictyoglomus turgidum (strain DSM 6724 / Z-1310): Dtur_0928, Probable 6-oxopurine nucleoside phosphorylase (B8E181; by sequence model)
- Dinoroseobacter shibae (strain DSM 16493 / NCIMB 14021 / DFL 12): deoD, Purine nucleoside phosphorylase DeoD-type (A8LJI8; by sequence model)
- Drosophila melanogaster (Fruit fly): CG31115, Purine nucleoside phosphorylase (Q8IMU4; by sequence model)
- Drosophila pseudoobscura pseudoobscura (Fruit fly): GA16019, Purine nucleoside phosphorylase (Q297F5; by sequence model)
- Ectopseudomonas mendocina (strain ymp) (Pseudomonas mendocina): ppnP, Pyrimidine/purine nucleoside phosphorylase (A4XVA3; by sequence model)
- Edwardsiella ictaluri (strain 93-146): deoD, Purine nucleoside phosphorylase DeoD-type (C5BHJ5; by sequence model); ppnP, Pyrimidine/purine nucleoside phosphorylase (C5BHN8; by sequence model)
- Enterobacter sp. (strain 638): deoD, Purine nucleoside phosphorylase DeoD-type (A4W6A1; by sequence model); ppnP, Pyrimidine/purine nucleoside phosphorylase (A4W766; by sequence model)
- Erwinia tasmaniensis (strain DSM 17950 / CFBP 7177 / CIP 109463 / NCPPB 4357 / Et1/99): deoD, Purine nucleoside phosphorylase DeoD-type (B2VH53; by sequence model); ppnP, Pyrimidine/purine nucleoside phosphorylase (B2VIS3; by sequence model)
- Escherichia coli (strain 55989 / EAEC): ppnP, Pyrimidine/purine nucleoside phosphorylase (B7L546; by sequence model); deoD, Purine nucleoside phosphorylase DeoD-type (B7LEN0; by sequence model)
- Escherichia coli (strain ATCC 8739 / DSM 1576 / NBRC 3972 / NCIMB 8545 / WDCM 00012 / Crooks): deoD, Purine nucleoside phosphorylase DeoD-type (B1IS35; by sequence model); ppnP, Pyrimidine/purine nucleoside phosphorylase (B1J057; by sequence model)
- Escherichia coli (strain K12 / DH10B): ppnP, Pyrimidine/purine nucleoside phosphorylase (B1XEY0; by sequence model); deoD, Purine nucleoside phosphorylase DeoD-type (B1XFJ4; by sequence model)
- Escherichia coli (strain K12 / MC4100 / BW2952): deoD, Purine nucleoside phosphorylase DeoD-type (C4ZT66; by sequence model); ppnP, Pyrimidine/purine nucleoside phosphorylase (C4ZTF0; by sequence model)
- Escherichia coli (strain SE11): ppnP, Pyrimidine/purine nucleoside phosphorylase (B6HZJ1; by sequence model); deoD, Purine nucleoside phosphorylase DeoD-type (B6I6N1; by sequence model)
- Escherichia coli (strain SMS-3-5 / SECEC): deoD, Purine nucleoside phosphorylase DeoD-type (B1LEI9; by sequence model); ppnP, Pyrimidine/purine nucleoside phosphorylase (B1LIS5; by sequence model)
- Escherichia coli (strain UTI89 / UPEC): ppnP, Pyrimidine/purine nucleoside phosphorylase (Q1RFF2; by sequence model)
- Escherichia coli O127:H6 (strain E2348/69 / EPEC): ppnP, Pyrimidine/purine nucleoside phosphorylase (B7UJL5; by sequence model); deoD, Purine nucleoside phosphorylase DeoD-type (B7UR12; by sequence model)
- Escherichia coli O139:H28 (strain E24377A / ETEC): ppnP, Pyrimidine/purine nucleoside phosphorylase (A7ZIE0; by sequence model); deoD, Purine nucleoside phosphorylase DeoD-type (A7ZVS7; by sequence model)
- Escherichia coli O157:H7: deoD, Purine nucleoside phosphorylase DeoD-type (P0ABP9; by sequence model); ppnP, Pyrimidine/purine nucleoside phosphorylase (P0C039; by sequence model)
- Escherichia coli O157:H7 (strain EC4115 / EHEC): ppnP, Pyrimidine/purine nucleoside phosphorylase (B5Z2U3; by sequence model); deoD, Purine nucleoside phosphorylase DeoD-type (B5Z4R6; by sequence model)
- Escherichia coli O17:K52:H18 (strain UMN026 / ExPEC): ppnP, Pyrimidine/purine nucleoside phosphorylase (B7N8U3; by sequence model); deoD, Purine nucleoside phosphorylase DeoD-type (B7NH52; by sequence model)
- Escherichia coli O1:K1 / APEC: ppnP, Pyrimidine/purine nucleoside phosphorylase (A1A863; by sequence model)
- Escherichia coli O45:K1 (strain S88 / ExPEC): ppnP, Pyrimidine/purine nucleoside phosphorylase (B7MD50; by sequence model); deoD, Purine nucleoside phosphorylase DeoD-type (B7MNJ1; by sequence model)
- Escherichia coli O6:H1 (strain CFT073 / ATCC 700928 / UPEC): ppnP, Pyrimidine/purine nucleoside phosphorylase (P0C038; by sequence model); deoD, Purine nucleoside phosphorylase DeoD-type (Q8FA51; by sequence model)
- Escherichia coli O6:K15:H31 (strain 536 / UPEC): deoD, Purine nucleoside phosphorylase DeoD-type (Q0T8S9; by sequence model); ppnP, Pyrimidine/purine nucleoside phosphorylase (Q0TKP9; by sequence model)
- Escherichia coli O7:K1 (strain IAI39 / ExPEC): ppnP, Pyrimidine/purine nucleoside phosphorylase (B7NJB1; by sequence model); deoD, Purine nucleoside phosphorylase DeoD-type (B7NW64; by sequence model)
- Escherichia coli O8 (strain IAI1): deoD, Purine nucleoside phosphorylase DeoD-type (B7LXU6; by sequence model); ppnP, Pyrimidine/purine nucleoside phosphorylase (B7M3N0; by sequence model)
- Escherichia coli O81 (strain ED1a): ppnP, Pyrimidine/purine nucleoside phosphorylase (B7MPF2; by sequence model); deoD, Purine nucleoside phosphorylase DeoD-type (B7N2V8; by sequence model)
- Escherichia coli O9:H4 (strain HS): deoD, Purine nucleoside phosphorylase DeoD-type (A8A8B3; by sequence model)
- Escherichia fergusonii (strain ATCC 35469 / DSM 13698 / CCUG 18766 / IAM 14443 / JCM 21226 / LMG 7866 / NBRC 102419 / NCTC 12128 / CDC 0568-73): ppnP, Pyrimidine/purine nucleoside phosphorylase (B7LMJ4; by sequence model); deoD, Purine nucleoside phosphorylase DeoD-type (B7LNS4; by sequence model)
- Exiguobacterium artemiae (strain DSM 17290 / CCUG 55495 / CIP 109462 / JCM 13490 / 255-15) (Exiguobacterium sibiricum): deoD, Purine nucleoside phosphorylase DeoD-type (B1YJP1; by sequence model)
- Exiguobacterium sp. (strain ATCC BAA-1283 / AT1b): deoD, Purine nucleoside phosphorylase DeoD-type (C4L2Y4; by sequence model)
- Geobacillus kaustophilus (strain HTA426): deoD, Purine nucleoside phosphorylase DeoD-type (Q5KZM1; by sequence model)
- Geobacillus sp. (strain WCH70): deoD, Purine nucleoside phosphorylase DeoD-type (C5D2F9; by sequence model)
- Geobacillus thermodenitrificans (strain NG80-2): deoD, Purine nucleoside phosphorylase DeoD-type (A4IN93; by sequence model)
- Geobacter metallireducens (strain ATCC 53774 / DSM 7210 / GS-15): ppnP, Pyrimidine/purine nucleoside phosphorylase (Q39UR5; by sequence model)
- Geobacter sp. (strain M21): ppnP, Pyrimidine/purine nucleoside phosphorylase (C6E375; by sequence model)
- Geobacter sulfurreducens (strain ATCC 51573 / DSM 12127 / PCA): ppnP, Pyrimidine/purine nucleoside phosphorylase (Q74DI8; by sequence model)
- Geotalea daltonii (strain DSM 22248 / JCM 15807 / FRC-32) (Geobacter daltonii): ppnP, Pyrimidine/purine nucleoside phosphorylase (B9M2Y9; by sequence model)
- Geotalea uraniireducens (strain Rf4) (Geobacter uraniireducens): ppnP, Pyrimidine/purine nucleoside phosphorylase (A5G3P2; by sequence model)
- Glaesserella parasuis serovar 5 (strain SH0165) (Haemophilus parasuis): deoD, Purine nucleoside phosphorylase DeoD-type (B8F672; by sequence model)
- Haemophilus ducreyi (strain 35000HP / ATCC 700724): deoD, Purine nucleoside phosphorylase DeoD-type (Q7VMS8; by sequence model)
- Haemophilus influenzae (strain 86-028NP): deoD, Purine nucleoside phosphorylase DeoD-type (Q4QN30; by sequence model)
- Haemophilus influenzae (strain ATCC 51907 / DSM 11121 / KW20 / Rd): deoD, Purine nucleoside phosphorylase DeoD-type (P44417; by sequence model)
- Haemophilus influenzae (strain PittEE): deoD, Purine nucleoside phosphorylase DeoD-type (A5U9X5; by sequence model)
- Haemophilus influenzae (strain PittGG): deoD, Purine nucleoside phosphorylase DeoD-type (A5UH23; by sequence model)
- Hahella chejuensis (strain KCTC 2396): ppnP, Pyrimidine/purine nucleoside phosphorylase (Q2SC73; by sequence model); deoD, Purine nucleoside phosphorylase DeoD-type (Q2SHN2; by sequence model)
- Helicobacter acinonychis (strain Sheeba): deoD, Purine nucleoside phosphorylase DeoD-type (Q17YP0; by sequence model)
- Helicobacter pylori (strain ATCC 700392 / 26695) (Campylobacter pylori): deoD, Purine nucleoside phosphorylase DeoD-type (P56463; by sequence model)
- Helicobacter pylori (strain DSM 105292 / G27): deoD, Purine nucleoside phosphorylase DeoD-type (B5Z8H2; by sequence model)
- Helicobacter pylori (strain HPAG1): deoD, Purine nucleoside phosphorylase DeoD-type (Q1CS88; by sequence model)
- Helicobacter pylori (strain J99 / ATCC 700824) (Campylobacter pylori J99): deoD, Purine nucleoside phosphorylase DeoD-type (Q9ZK38; by sequence model)
- Helicobacter pylori (strain P12): deoD, Purine nucleoside phosphorylase DeoD-type (B6JN17; by sequence model)
- Helicobacter pylori (strain Shi470): deoD, Purine nucleoside phosphorylase DeoD-type (B2UUU1; by sequence model)
- Herminiimonas arsenicoxydans: ppnP, Pyrimidine/purine nucleoside phosphorylase (A4G3H0; by sequence model)
- Histophilus somni (strain 129Pt) (Haemophilus somnus): deoD, Purine nucleoside phosphorylase DeoD-type (Q0I1K5; by sequence model)
- Histophilus somni (strain 2336) (Haemophilus somnus): deoD, Purine nucleoside phosphorylase DeoD-type (B0UVM2; by sequence model)
- Hydrogenovibrio crunogenus (strain DSM 25203 / XCL-2) (Thiomicrospira crunogena): ppnP, Pyrimidine/purine nucleoside phosphorylase (Q31FE7; by sequence model)
- Jannaschia sp. (strain CCS1): deoD, Purine nucleoside phosphorylase DeoD-type (Q28U96; by sequence model)
- Janthinobacterium sp. (strain Marseille) (Minibacterium massiliensis): ppnP, Pyrimidine/purine nucleoside phosphorylase (A6SW89; by sequence model)
- Klebsiella pneumoniae: deoD, Purine nucleoside phosphorylase DeoD-type (Q59482; by sequence model)
- Klebsiella pneumoniae subsp. pneumoniae (strain ATCC 700721 / MGH 78578): ppnP, Pyrimidine/purine nucleoside phosphorylase (A6T5B6; by sequence model)
- Klebsiella variicola (strain 342) (Klebsiella pneumoniae): ppnP, Pyrimidine/purine nucleoside phosphorylase (B5Y110; by sequence model); deoD, Purine nucleoside phosphorylase DeoD-type (B5Y274; by sequence model)
- Korarchaeum cryptofilum (strain OPF8): Kcr_1502, Probable 6-oxopurine nucleoside phosphorylase (B1L719; by sequence model)
- Lacticaseibacillus casei (strain BL23) (Lactobacillus casei): deoD, Purine nucleoside phosphorylase DeoD-type (B3W8N4; by sequence model)
- Lacticaseibacillus paracasei (strain ATCC 334 / BCRC 17002 / CCUG 31169 / CIP 107868 / KCTC 3260 / NRRL B-441) (Lactobacillus paracasei): deoD, Purine nucleoside phosphorylase DeoD-type (Q03CD2; by sequence model)
- Lactococcus lactis subsp. cremoris (strain MG1363): deoD, Purine nucleoside phosphorylase DeoD-type (O32810; by sequence model)
- Lactococcus lactis subsp. cremoris (strain SK11): deoD, Purine nucleoside phosphorylase DeoD-type (Q02ZT0; by sequence model)
- Lactococcus lactis subsp. lactis (strain IL1403) (Streptococcus lactis): deoD, Purine nucleoside phosphorylase DeoD-type (Q9CH10; by sequence model)
- Laribacter hongkongensis (strain HLHK9): ppnP, Pyrimidine/purine nucleoside phosphorylase (C1D7Z6; by sequence model)
- Latilactobacillus sakei subsp. sakei (strain 23K) (Lactobacillus sakei subsp. sakei): deoD, Purine nucleoside phosphorylase DeoD-type (Q38XI0; by sequence model)
- Leptospira borgpetersenii serovar Hardjo-bovis (strain JB197): ppnP, Pyrimidine/purine nucleoside phosphorylase (Q04PM6; by sequence model)
- Leptospira borgpetersenii serovar Hardjo-bovis (strain L550): ppnP, Pyrimidine/purine nucleoside phosphorylase (Q055P9; by sequence model)
- Leptospira interrogans serogroup Icterohaemorrhagiae serovar Lai (strain 56601): ppnP, Pyrimidine/purine nucleoside phosphorylase (Q8F7H3; by sequence model)
